Pathway figure: A Small-Molecule Screen Identifies l-Kynurenine as a Competitive Inhibitor of TAA1/TAR Activity in Ethylene-Directed Auxin Biosynthesis and Root Growth in Arabidopsis
Paper: A Small-Molecule Screen Identifies l-Kynurenine as a Competitive Inhibitor of TAA1/TAR Activity in Ethylene-Directed Auxin Biosynthesis and Root Growth in Arabidopsis. Wenrong He, et al. Plant Cell. 2011 Nov;23(11):3944-3960. PMC3246337, F9
Automatic matches of the figure's words to Homo sapiens gene names (unchecked): EBF2, EBF1, ASB1

Caption: A Proposed Model Illustrating the Interaction between Ethylene Signaling and Auxin Biosynthesis in the Regulation of Root Elongation.Ethylene acts to stabilize EIN3 through its canonical signaling pathway, and the accumulated EIN3 transcription factor activates the expression of several auxin biosynthetic genes, including WEI2, WEI7, TAA1, and TAR2. WEI2 and WEI7 are required for Trp production, while TAA1 and TAR2 (and probably other TARs as well) convert Trp into IPyA, which eventually leads to the synthesis of IAA and the inhibition of root elongation. In addition to promoting ethylene biosynthesis, IAA is also able to enhance EIN3 stability probably by repressing EBF1/2-mediated EIN3 degradation, forming a positive feedback loop between ethylene signaling and auxin biosynthesis. Kyn has been identified in this study as a small compound that competitively and selectively inhibits the family of TAA1/TARs.[See online article for color version of this figure.]
